Organism: Ictalurus punctatus (Channel catfish) (Silurus punctatus)

Member: Steroid 17-alpha-hydroxylase/17,20 lyase, gene cyp17a1, UniProt O73853, EC 1.14.14.19, 1.14.14.32
  a C21-steroid + reduced [NADPH--hemoprotein reductase] + O2 = a 17alpha-hydroxy-C21-steroid + oxidized [NADPH--hemoprotein reductase] + H2O + H(+) [RHEA:65760]
  17alpha-hydroxyprogesterone + reduced [NADPH--hemoprotein reductase] + O2 = androst-4-ene-3,17-dione + acetate + oxidized [NADPH--hemoprotein reductase] + H2O + 2 H(+) [RHEA:14753]
  17alpha-hydroxypregnenolone + reduced [NADPH--hemoprotein reductase] + O2 = 3beta-hydroxyandrost-5-en-17-one + acetate + oxidized [NADPH--hemoprotein reductase] + H2O + 2 H(+) [RHEA:50244]
  Cofactors: heme
  Location: Membrane

Pathway: steroid biosynthesis (lipid metabolism) in Ictalurus punctatus (Channel catfish) (Silurus punctatus).
